Reaction: S-Adenosyl-L-methionine + Histone L-arginine <=> S-Adenosyl-L-homocysteine + Histone N(omega)-methyl-L-arginine
KEGG reaction R04718

## Equation
S-Adenosyl-L-methionine + Histone L-arginine <=> S-Adenosyl-L-homocysteine + Histone N(omega)-methyl-L-arginine

## Compounds
  S-Adenosyl-L-methionine (C00019, C15H22N6O5S)
  S-Adenosyl-L-homocysteine (C00021, C14H20N6O5S)
  Histone L-arginine (C05206, C7H13N5O2R2)
  Histone N(omega)-methyl-L-arginine (C05320, C8H15N5O2R2)

## Substrate-product pairs
  S-Adenosyl-L-methionine / S-Adenosyl-L-homocysteine (RC00003)
  Histone L-arginine / Histone N(omega)-methyl-L-arginine (RC02120)

## Cross-references
  RHEA: 48103
